Organism: Plasmodium falciparum 3D7
Source: Malaria Parasite Metabolic Pathways (MPMP)

Roles in the map and the genes that fill them:
- Ase1: PF3D7_1026400 (cell division cycle protein 20 homolog, putative)
- a-Tubulin: PF3D7_0422300 (alpha tubulin 2, transcript expression profile microgametocyte)
- a-Tubulin: PF3D7_0903700 (alpha tubulin 1)
- b-tubulin: PF3D7_1008700 (tubulin beta chain)
- b-tubulin: PF3D7_1475700 (tubulin epsilon chain, putative)
- CKK: PF3D7_1473300 (ckk domain-containing protein, putative)
- CLASP: PF3D7_1449100 (CLASP domain-containing protein, putative)
- cytoskeleton associated protein, putative: PF3D7_0708000
- cytoskeleton associated protein, putative: PF3D7_1145300 (cysteine-rich PDZ-binding protein, putative)
- Dynein: PF3D7_0729800 (dynein light chain, putative); PF3D7_0927500 (dynein light chain, putative); PF3D7_1357300 (dynein light chain, putative)
- Dynein: PF3D7_0729900 (dynein heavy chain, putative); PF3D7_1023100 (dynein heavy chain, putative); PF3D7_1122900 (dynein heavy chain, putative)
- Dynein: PF3D7_0822500 (leucine-rich repeat protein dynein light chain 1)
- Dynein: PF3D7_1020300 (cytoplasmic dynein intermediate chain, putative)
- Dynein: PF3D7_1037800 (dynein intermediate chain, putative); PF3D7_1426300 (dynein intermediate chain, putative)
- Dynein: PF3D7_1114000 (dynein light chain Tctex-type, putative)
- Dynein: PF3D7_1213600 (dynein light chain 1, putative)
- Dynein: PF3D7_1465800 (dynein beta chain, putative)
- dynein light chain, putative: PF3D7_1420800
- EB1: PF3D7_0307300 (microtubule-associated protein RP/EB family, putative)
- Eg5: PF3D7_0317500 (kinesin-5)
- g-TuRC: PF3D7_0803700 (tubulin gamma chain)
- g-TuRC: PF3D7_1229500 (T-complex protein 1 subunit gamma)
- IPL1: PF3D7_0309200 (serine/threonine protein kinase ark2, putative)
- Katanin: PF3D7_0407900 (AAA family ATPase, putative)
- Katanin: PF3D7_1243800 (WD repeat-containing protein 82, putative)
- Kinesin: PF3D7_0111000 (kinesin-8b)
- Kinesin: PF3D7_0319400 (kinesin-8x)
- Kinesin: PF3D7_0724900 (kinesin-20, putative)
- Kinesin: PF3D7_0806600 (kinesin-like protein, putative)
- Kinesin: PF3D7_1146700 (kinesin-x4, putative)
- Kinesin: PF3D7_1211000 (kinesin-x3, putative)
- Kinesin: PF3D7_1245100 (kinesin-13, putative)
- Kinesin: PF3D7_1245600 (kinesin-15, putative)
- KinI: PF3D7_1144800 (conserved Plasmodium protein, unknown function)
- mitotic-spindle organizing protein: PF3D7_1339800 (mitotic-spindle organizing protein 1, putative)
- NudC: PF3D7_0813200 (CS domain protein, putative); PF3D7_0920200 (CS domain protein, putative)
- NudC: PF3D7_0927000 (Hsp90 co-chaperone p23)
- NudC: PF3D7_1336800 (nuclear movement protein, putative)
- SEY1: PF3D7_1416100 (protein SEY1, putative)
- SF-assemblin: PF3D7_0803200 (filament assembling protein, putative)
- SF-assemblin: PF3D7_1432900 (SF-assemblin, putative)
- Spindle assembly checkpoint protein mad2: PF3D7_1023400 (HORMA domain protein, putative); PF3D7_1309400 (HORMA domain protein, putative)

The pathway described above is: Regulation of spindle microtubule dynamics

Category: Genetic Information Processing > Chromosome structure (Mitosis and Chromosome Separation)
